Exoc4 (MGI:MGI:1096376)
GO-CAM causal activity model. Organism: Mus musculus.

Annotated activities:
- Exoc4 acts causally upstream of or within paraxial mesoderm formation (occurs in embryo) [mutant phenotype: PMID 9441674]
- Exoc4 has protein binding; input Dlg1; occurs in neuron [physical interaction: PMID 19587293]
- Exoc4 has protein binding; input Rala [physical interaction: PMID 21148297]
- Exoc4 has protein binding; input Ncam1 [physical interaction: PMID 21389209]
Other statements:
- Exoc4 (located in growth cone membrane) [direct assay: PMID 21389209]
- Exoc4 (located in microvillus (part of neuron)) [direct assay: PMID 19587293]